Olfr1428 (MGI:MGI:3031262)
GO-CAM causal activity model. Organism: Mus musculus.

Annotated activities:
- Or4d6 acts causally upstream of or within G protein-coupled receptor signaling pathway [sequence alignment: PMID 14611657]
- Or4d6 acts causally upstream of or within sensory perception of smell [sequence alignment: PMID 14611657]
- Or4d6 has olfactory receptor activity [sequence alignment: PMID 14611657]
Other statements:
- Or4d6 (located in membrane) [sequence alignment: PMID 14611657]